One subsystem of Curated model of A. baumannii ATCC 19606 (BioModels MODEL2406250008), a genome-scale metabolic model of Acinetobacter baumannii ATCC 19606 = CIP 70.34 = JCM 6841: 13 reactions and 11 genes.

- 2 Pyruvate → 2-Acetolactate + CO2 in the cytoplasm. Pyruvate:pyruvate acetaldehydetransferase (decarboxylating) (EC 2.2.1.6), encoded by PROKKA_00595 and (PROKKA_00220 or PROKKA_00596).
- L-Aspartate → beta-Alanine + CO2 in the cytoplasm. L-Aspartate 1-carboxy-lyase (beta-alanine-forming) (EC 4.1.1.11, 4.1.1.15), encoded by PROKKA_00369.
- (R)-Pantoate + beta-Alanine + ATP → AMP + Diphosphate + Pantothenate in the cytoplasm. (R)-Pantoate:beta-alanine ligase (AMP-forming) (EC 6.3.2.1), encoded by PROKKA_00556.
- Pantothenate + ATP → ADP + D-4'-Phosphopantothenate in the cytoplasm. ATP:pantothenate 4'-phosphotransferase (EC 2.7.1.33), encoded by PROKKA_00401.
- D-4'-Phosphopantothenate + CTP + L-Cysteine → CMP + Diphosphate + (R)-4'-Phosphopantothenoyl-L-cysteine in the cytoplasm. (R)-4'-Phosphopantothenate:L-cysteine ligase (EC 6.3.2.5), encoded by PROKKA_01772.
- (R)-4'-Phosphopantothenoyl-L-cysteine → CO2 + Pantetheine 4'-phosphate in the cytoplasm. N-[(R)-4'-Phosphopantothenoyl]-L-cysteine carboxy-lyase (EC 4.1.1.36), encoded by PROKKA_01772.
- Pantetheine 4'-phosphate + ATP → Diphosphate + Dephospho-CoA in the cytoplasm. ATP:pantetheine-4'-phosphate adenylyltransferase (EC 2.7.7.3), encoded by PROKKA_00074.
- Dephospho-CoA + ATP → ADP + CoA in the cytoplasm. ATP:dephospho-CoA 3'-phosphotransferase (EC 2.7.1.24), encoded by PROKKA_00800.
- 3-Methyl-2-oxobutanoic acid + L-Glutamate ⇌ 2-Oxoglutarate + L-Valine in the cytoplasm. L-Valine:2-oxoglutarate aminotransferase (EC 2.6.1.6, 2.6.1.42), encoded by PROKKA_01760.
- 3-Methyl-2-oxobutanoic acid + 5,10-Methylenetetrahydrofolate → 2-Dehydropantoate + Tetrahydrofolate in the cytoplasm. 5,10-Methylenetetrahydrofolate:3-methyl-2-oxobutanoate hydroxymethyltransferase (EC 2.1.2.11), encoded by PROKKA_00557.
- 2-Dehydropantoate + NADPH + H+ → NADP+ + (R)-Pantoate in the cytoplasm. (R)-Pantoate:NADP+ 2-oxidoreductase (EC 1.1.1.169), no gene assigned.
- ATP + Pantetheine → ADP + Pantetheine 4'-phosphate in the cytoplasm. ATP:pantothenate 4'-phosphotransferase (EC 2.7.1.33, 2.7.1.34), encoded by PROKKA_00401.
- ATP + N-((R)-Pantothenoyl)-L-cysteine → ADP + (R)-4'-Phosphopantothenoyl-L-cysteine in the cytoplasm. ATP:pantothenate 4'-phosphotransferase (EC 2.7.1.33), encoded by PROKKA_00401.

Genes: PROKKA_00595, PROKKA_00220, PROKKA_00596, PROKKA_00800, PROKKA_00369, PROKKA_01760, PROKKA_00557, PROKKA_00556, PROKKA_00401, PROKKA_00074, PROKKA_01772

Subsystem: Pantothenate and CoA biosynthesis